Beta-keto-Tyr-S-NovH (cpd37026) in ModelSEED biochemistry

formula C23H33N4O11PR2S, charge 0; SMILES *[NH2+][C@@H](COP(=O)([O-])OCC(C)(C)[C@@H](O)C(=O)NCCC(=O)NCCSC(=O)[C@@H](N)C(=O)c1ccc(O)cc1)C(*)=O

Synonyms: (2Z)-2-amino-3-hydroxy-3-(4-hydroxyphenyl)prop-2-enoate-[NovH protein]; beta-keto-L-tyrosine-S-[NovH protein]; beta-oxo-L-tyrosine-S-[NovH protein]

MetaCyc Beta-keto-Tyr-S-NovH

Formed in:
- NADP + Beta-OH-Tyr-S-NovH <=> NADPH + 2 H+ + Beta-keto-Tyr-S-NovH (rxn42280)
Consumed in:
- NADPH + O2 + H+ + Beta-keto-Tyr-S-NovH <=> H2O + NADP + 2-OH-beta-keto-Tyr-S-NovH (rxn48163)